Organism: Homo sapiens

Receptors in cell-cell communication lists:
1. SEMA4F (Semaphorin-4F): listed by Baccin 2019 (via LIANA), OmniPath ligrecextra; most lists have ligand and receptor the other way round; PMID 9856463
2. FCRL6 (Fc receptor-like protein 6): listed by Cellinker (via LIANA)
3. FLT1+KDR: listed by OmniPath ligrecextra; stimulation
4. FLT4+KDR: listed by OmniPath ligrecextra; stimulation
5. IL20RA (Interleukin-20 receptor subunit alpha): listed by Cellinker (via LIANA)
6. KDR (Vascular endothelial growth factor receptor 2): listed by OmniPath ligrecextra; stimulation
7. NFASC (Neurofascin): listed by Cellinker (via LIANA)
8. SIGLEC7 (Sialic acid-binding Ig-like lectin 7): listed by Cellinker (via LIANA)

Ligand: NRP2
Protein name: Neuropilin-2